TRIM35
Type: protein
Organism: Homo sapiens
Identifier: Q9UPQ4
Protein name: E3 ubiquitin-protein ligase TRIM35

Curated causal relations that act on it:
- Ub:E2 (complex: E2 conjugating enzyme, Ubiquitin) up-regulates the activity of TRIM35 by ubiquitination.
  Evidence (PMID 34199813; Homo sapiens): The ubiquitination process is mediated sequentially by three classes of enzymes consisting of a Ub-activating enzyme E1, a Ub-conjugating enzyme E2, and a Ub ligase E3. Ub is first activated by E1 in an adenosine 5′-triphosphate (ATP)-dependent manner t